agomelatine
Homo sapiens, Comparative Toxicogenomics Database, MeSH C084711

Agomelatine binds to protein:
- MTNR1A, MTNR1B (PMID 11063602)
- HTR2C (PMID 22301214)

Agomelatine analog binds to protein:
- HTR2C (PMID 22301214)

Interactions in context:
- agomelatine analog binds to and results in increased activity of MTNR1A protein (PMID 22301214)
- agomelatine analog binds to and results in increased activity of MTNR1B protein (PMID 22301214)
